meromycolic-acid:holo-[acp Pks13] ligase
KEGG reaction R13274

## Equation
ATP + Meromycolic acid + Acyl-carrier protein <=> AMP + Diphosphate + Meromycoloyl-[acp Pks13]

## Compounds
ATP (C00002, C10H16N5O13P3)
Diphosphate (C00013, H4P2O7)
AMP (C00020, C10H14N5O7P)
Acyl-carrier protein (C00229, HSR)
Meromycolic acid (C22873, C5H9O2(R1))
Meromycoloyl-[acp Pks13] (C22874, C5H8OSR(R1))

## Substrate-product pairs
Meromycolic acid / Meromycoloyl-[acp Pks13] (RC00014)
Acyl-carrier protein / Meromycoloyl-[acp Pks13] (RC00039)

## Pathways
Mycolic acid biosynthesis (map00074)
Metabolic pathways (map01100)
Biosynthesis of secondary metabolites (map01110)

## Modules
Mycolic acid biosynthesis, meromycolic acid + alpha-carboxyacyl-CoA + trehalose => TMM => TDM/mAGP/GMM (M00887)

## Enzymes
(EC 6.2.1.-)

## Orthologs
fatty acyl-AMP ligase FadD32 (fadD32, K12428)

## Comment
general reaction

## References
Gavalda S et al. The Pks13/FadD32 crosstalk for the biosynthesis of mycolic acids in Mycobacterium tuberculosis. J Biol Chem 284:19255-64 (2009) PMID:19436070
Portevin D et al. The acyl-AMP ligase FadD32 and AccD4-containing acyl-CoA carboxylase are required  for the synthesis of mycolic acids and essential for mycobacterial growth:  identification of the carboxylation product and determination of the acyl-CoA  carboxylase components. J Biol Chem 280:8862-74 (2005) PMID:15632194
Le NH et al. Ser/Thr Phosphorylation Regulates the Fatty Acyl-AMP Ligase Activity of FadD32,  an Essential Enzyme in Mycolic Acid Biosynthesis. J Biol Chem 291:22793-22805 (2016) PMID:27590338
